lysozyme-like protein 4
KEGG ortholog K25438
Symbol: LYZL4

Functional classification
* KEGG Orthology (KO) > Brite Hierarchies > Protein families: signaling and cellular processes > Cilium and associated proteins
* Cilium and associated proteins > Motile cilia and associated proteins > Sperm associated proteins

Genes in model organisms
* Homo sapiens (human): LYZL4
* Mus musculus (house mouse): Lyzl4
* Rattus norvegicus (rat): Lyzl4

Cross-references
* CAZy: GH22

References
* Sun R et al. Lyzl4, a novel mouse sperm-related protein, is involved in fertilization. Acta Biochim Biophys Sin (Shanghai) 43:346-53 (2011) PMID:21444326
